Curated chemical-gene interactions, Comparative Toxicogenomics Database
Organism: Salmo salar

Effects on cell and tissue processes:
- [Dichlorodiphenyl Dichloroethylene affects regulation of cellular amino acid metabolic process] which results in decreased abundance of the compound, in Hepatocytes, Cells, Cultured (PMID 29148584)

Compound: N-acetylthreonine (MeSH C063269)
